Histidine biosynthesis in Acetobacter pomorum
Subsystem of Ankrah2021 - Genome scale metabolic model of Drosophila gut microbe Acetobacter pomorum (BioModels MODEL2002040003), a genome-scale metabolic model of Acetobacter pomorum. It holds 9 reactions and 11 genes.

- ATP + 5-Phospho-alpha-D-ribose 1-diphosphate => Diphosphate + 1-(5-Phosphoribosyl)-ATP in the cytoplasm. ATP phosphoribosyltransferase (EC 2.4.2.17), encoded by ApDm4_1017 or ApDm4_0504.
- H2O + 1-(5-Phosphoribosyl)-ATP => H+ + Diphosphate + 1-(5-Phosphoribosyl)-AMP in the cytoplasm. Phosphoribosyl-ATP pyrophosphatase (EC 3.6.1.31), encoded by ApDm4_1922 and ApDm4_0043.
- H2O + 1-(5-Phosphoribosyl)-AMP => 1-(5-Phosphoribosyl)-5-[(5-phosphoribosylamino)methylideneamino]imidazole-4-carboxamide in the cytoplasm. Phosphoribosyl-AMP cyclohydrolase (EC 3.5.4.19), encoded by ApDm4_1922 and ApDm4_0043.
- 1-(5-Phosphoribosyl)-5-[(5-phosphoribosylamino)methylideneamino]imidazole-4-carboxamide <=> 5-[(5-phospho-1-deoxyribulos-1-ylamino)methylideneamino]-1-(5-phosphoribosyl)imidazole-4-carboxamide in the cytoplasm. 1-(5-phosphoribosyl)-5-[(5-phosphoribosylamino)methylideneamino)imidazole-4-carboxamide isomerase (EC 5.3.1.16), encoded by ApDm4_1924.
- L-Glutamine + 5-[(5-phospho-1-deoxyribulos-1-ylamino)methylideneamino]-1-(5-phosphoribosyl)imidazole-4-carboxamide => 5-Amino-1-(5-Phospho-D-ribosyl)imidazole-4-carboxamide + D-erythro-1-(Imidazol-4-yl)glycerol 3-phosphate + L-Glutamate + H+ in the cytoplasm. Imidazole-glycerol-3-phosphate synthase (EC 2.4.2.-), encoded by ApDm4_1923 and ApDm4_1925.
- D-erythro-1-(Imidazol-4-yl)glycerol 3-phosphate => H2O + 3-(Imidazol-4-yl)-2-oxopropyl phosphate in the cytoplasm. Imidazoleglycerol-phosphate dehydratase (EC 4.2.1.19), encoded by ApDm4_1926.
- L-Glutamate + 3-(Imidazol-4-yl)-2-oxopropyl phosphate => 2-Oxoglutarate + L-Histidinol phosphate in the cytoplasm. Histidinol-phosphate transaminase (EC 2.6.1.9), encoded by ApDm4_2318.
- H2O + L-Histidinol phosphate => L-Histidinol + Phosphate in the cytoplasm. Histidinol-phosphatase (EC 3.1.3.15), encoded by ApDm4_0626.
- H2O + L-Histidinol + 2 NAD+ => 3 H+ + L-Histidine + 2 NADH in the cytoplasm. Histidinol dehydrogenase (EC 1.1.1.23), encoded by ApDm4_1016.

Genes: ApDm4_1017, ApDm4_0504, ApDm4_1922, ApDm4_0043, ApDm4_1924, ApDm4_1923, ApDm4_1925, ApDm4_1926, ApDm4_2318, ApDm4_0626, ApDm4_1016